Tyrosine metabolism in an organism that the file does not name
Subsystem of OptFlux repository model iCyc792, a genome-scale metabolic model of an organism that the file does not name. It holds 3 reactions and 3 genes.
The model file names no subsystems; reactions are grouped by the subsystem or pathway that their identifiers have in BiGG, VMH, KEGG or MetaCyc, so a group may be only a fragment of its pathway.

1. 3,4-Dihydroxyphenylethyleneglycol:NAD+ oxidoreductase, EC 1.1.1.1
   NAD + 3,4-Dihydroxyphenylethyleneglycol <=> NADH + H+ + 3,4-Dihydroxymandelaldehyde  (cytosol)
   Genes: (PCC7424_3674) and (PCC7424_5216)

2. 3-Maleylpyruvate cis-trans-isomerase, EC 5.2.1.2
   Maleylpyruvate <=> 3-Fumarylpyruvate  (cytosol)
   Genes: PCC7424_3532

3. 4-Maleylacetoacetate cis-trans-isomerase, EC 5.2.1.2
   4-Maleylacetoacetate <=> Fumarylacetoacetate  (cytosol)
   Genes: PCC7424_3532